Caption: Schematic diagram summarizes the mechanisms of S1P-promoted tumor angiogenesis in chondrosarcoma. S1P facilitates PDGF-A production via the Ras/Raf/MEK/ERK/AP-1 signaling pathway in human chondrosarcoma cells and subsequently induces EPC angiogenesis.
Paper: Sphingosine-1-phosphate promotes PDGF-dependent endothelial progenitor cell angiogenesis in human chondrosarcoma cells. Chao-Qun Wang, et al. Aging (Albany NY). 2019 Dec 15;11(23):11040-11053. PMC6932882, F6
Pathway figure: Schematic diagram summarizes the mechanisms of S1P-promoted tumor angiogenesis in chondrosarcoma
